Curated chemical-gene interactions, Comparative Toxicogenomics Database
Organism: Homo sapiens

The compound results in decreased activity of protein:
- MMP13, MMP2, MMP9 (PMID 23611293)

Compound: CP-471,358 (MeSH C495612)
